A mathematical model


Rules and equations
- d(r)/dt = Ir - k6 * r
- d(s)/dt = Is - k7 * s
- d(f)/dt = -k1 * (r + c) * f + (k2 + k3 * phi_b_s) * (1 - f)
- d(h)/dt = j1 * ((k4 + k5 * (1 - phi_r_s)) * (r + c) * f - k8 * h)
- Ir = {0 if time >= 0 and time <= 90; 10 if time >= 91 and time <= 92; 0 if time >= 93 and time <= 113; 10 if time >= 114 and time <= 115; 0 if time >= 116 and time <= 136; 10 if time >= 137 and time <= 138; 0 if time >= 139 and time <= 159; 10 if time >= 160 and time <= 161; 0 if time >= 162 and time <= 252; 10 if time >= 253 and time <= 254; 0 if time >= 255 and time <= 275; 10 if time >= 276 and time <= 277; 0 if time >= 278 and time <= 298; 10 if time >= 299 and time <= 300; 0 if time >= 301 and time <= 321; 10 if time >= 322 and time <= 323; otherwise 0}
- phi_b_s = 1 / (1 + exp((-(log10(1 * s) - sb)) / delta_b))
- phi_r_s = 1 / (1 + exp((-(log10(1 * s) - sr)) / delta_r))
- Is = {10 if time > 0 and time <= 90; 0 if time > 90 and time <= 180; 10 if time > 180 and time <= 270; 0 if time > 270 and time <= 360; otherwise 0}

Parameters
r = 0 nanomolar; k6 = 5 first order rate constant; s = 0 nanomolar; f = 0.3; k1 = 0.1 second order rate constant; k2 = 0.002 first order rate constant; k3 = 0.018 first order rate constant; sb = 0.029; delta_b = 0.3; h = 0 nanomolar; k4 = 9 first order rate constant; k5 = 71 first order rate constant
sr = -0.56; delta_r = 0.3; j1 = 10; k7 = 5 first order rate constant; k8 = 0.07 first order rate constant; c = 0.01 nanomolar

This is MacGregor2005_HypothalamicSystems (BioModels MODEL9811206584).

Publication: PMID 16280026

This a model from the article:
Modelling the hypothalamic control of growth hormone secretion.
MacGregor DJ, Leng G. J Neuroendocrinol 2005;17(12):788-803 16280026 ,
Abstract:
Here, we construct a mathematical model of the hypothalamic systems that control the secretion of growth hormone (GH). The work extends a recent model of the pituitary GH system, adding representations of the hypothalamic GH-releasing hormone (GHRH) and somatostatin neurones, each modelled as a single synchronised unit. An unpatterned stochastic input drives the GHRH neurones generating pulses of GHRH release that trigger GH pulses. Delayed feedback from GH results in increased somatostatin release, which inhibits both GH secretion and GHRH release, producing an overall pattern of 3-h pulses of GH secretion that is very similar to the secretory profile observed in male rats. Rather than directly stimulating somatostatin release, GH feedback triggers a priming effect, increasing releasable stores of somatostatin. Varying this priming effect to reduce the effect of GH can reproduce the less pulsatile form of GH release observed in the female rat. The model behaviour is tested by comparison with experimental observations with a range of different experimental protocols involving GHRH injections and somatostatin and GH infusion.
This model was taken from the CellML repository and automatically converted to SBML.
The original model was: MacGregor DJ, Leng G. (2005) - version02
The original CellML model was created by:
Lloyd, Catherine, May
The University of Auckland
The Bioengineering Institute